Alpha-ribazole biosynthesis in Gillisella ampelina (strain ATCC BAA-846 / DSM 112012 / S4) (Agrobacterium vitis)

Class: Nucleoside biosynthesis

Sub-pathway: alpha-ribazole from 5,6-dimethylbenzimidazole
Step 1 of 2: Nicotinate-nucleotide--dimethylbenzimidazole phosphoribosyltransferase, gene cobT (Avi_2018), UniProt B9JW09, EC 2.4.2.21
  5,6-dimethylbenzimidazole + nicotinate beta-D-ribonucleotide = alpha-ribazole 5'-phosphate + nicotinate + H(+) [RHEA:11196]
  Function: Catalyzes the synthesis of alpha-ribazole-5'-phosphate from nicotinate mononucleotide (NAMN) and 5,6-dimethylbenzimidazole (DMB).
  Evidence for the pathway: by sequence model
